Cytokines determined to be up-regulated in plasma collected from pancreatic adenocarcinoma patients
Patients with pancreatic adenocarcinoma exhibit elevated levels of myeloid-derived suppressor cells upon progression of disease. Joseph Markowitz, et al. Cancer Immunol Immunother. ;64(2):149-159. PMC4504424, F2

Pathway analysis of cytokines determined to be up-regulated in plasma collected from pancreatic adenocarcinoma patients. The pathway map was generated by adding the cytokines increased in the plasma of untreated pancreatic adenocarcinoma and those cytokines that were found to be increased in chemotherapy-treated pancreatic adenocarcinoma versus chemonaive into a new pathway map in IPA and have IPA determine the relationships. S100A9 was then added to the map given the importance of S100A9 in the myeloid chemotaxis pathway, and IPA was utilized to predict the relationships between the cytokines and S100A9. IL-6 is a central regulator of MDSC biology and pathway analysis using Ingenuity Pathway Analysis software confirmed this finding. In addition, the protein S100A9, although not part of the BioPlex® analysis, appears to be important in signaling in pancreatic adenocarcinoma patients. Dashed line arrows signify indirect relationships. Solid lines with arrows represent direct relationships. A solid line parallel to the arrow signifies inhibition. Proteins that regulate themselves have a solid line pointed to themselves (e.g., S100A9, IL-4, CCL5 (RANTES), IL-6). The proteins have different shapes based on their categorization in IPA. Cytokines have a Y shape. S100A9 and PDGF-BB are not placed in any one particular group which is why they have circular shapes

Automatic matches of the figure's words to Homo sapiens gene names (unchecked): S100A9, IL4, CCL5, IL6, FGF2, IL17A, VEGFA
